A biochemical reaction

## Equation
Mycothiol S-conjugate + H2O <=> S-Substituted N-acetyl-L-cysteine + 1-O-(2-Amino-2-deoxy-alpha-D-glucopyranosyl)-1D-myo-inositol

## Compounds
* H2O (C00001, H2O)
* S-Substituted N-acetyl-L-cysteine (C05727, C5H8NO3SR)
* 1-O-(2-Amino-2-deoxy-alpha-D-glucopyranosyl)-1D-myo-inositol (C19702, C12H23NO10)
* Mycothiol S-conjugate (C20732, C17H29N2O12SR)

## Substrate-product pairs
* S-Substituted N-acetyl-L-cysteine / Mycothiol S-conjugate (RC00141)
* 1-O-(2-Amino-2-deoxy-alpha-D-glucopyranosyl)-1D-myo-inositol / Mycothiol S-conjugate (RC00166)

This reaction is mycothiol S-conjugate amidohydrolase (N-acetyl-L-cysteine-S-conjugate-forming).
KEGG reaction R10617

## Enzymes
* mycothiol S-conjugate amidase (EC 3.5.1.115)
